MNXR127571: Peroxisomal acyl-CoA thioesterase

Reaction: phytanoyl-CoA(4-) + H2O = H(+) + CoA + 3,7,11,15-tetramethylhexadecanoate
Mass and charge balanced.
EC numbers: 3.1.2

The same reaction in each source database:
- BiGG PTE4x (Peroxisomal acyl-CoA thioesterase): Coenzyme A + H+ + Phytanic acid = H2O H2O + Phytanoyl-CoA(4-)
- Rhea 40419: phytanoyl-CoA + H2O = 3,7,11,15-tetramethylhexadecanoate + CoA + H(+)
- SABIO-RK 12486: H2O + Phytanoyl-CoA = Coenzyme A + Phytanate
- VMH PTE4x: Water + phytanoyl-CoA(4-) => h + Coenzyme A + phytanate
